Text mining of the figure suggests these Mus musculus genes: Skp2, oh, Cdk2

Caption: A schematic of the working mechanism of NSC139021 in glioblastoma. NSC139021 induces cell cycle arrest via the Skp2-p27/p21-Cyclin E/CDK2-pRb axis and triggers apoptosis via activating the p53 signaling. NSC139021 decreases the protein level of Skp2, which leads to the accumulation of p27 and p21. Subsequently, p27/p21 enhances the inhibition of CDK2, reduces the combination of CDK2 and Cyclin E, and decreases the dissociation of Rb and E2F. As the G1/S checkpoint, hyperphosphorylated Rb dissociates E2F that downregulates the expression of Cyclin E and forms positive feedback in the G1/S transition, and eventually activates the p53 pathway to induce cell apoptosis.
Paper: RIOK2 Inhibitor NSC139021 Exerts Anti-Tumor Effects on Glioblastoma via Inducing Skp2-Mediated Cell Cycle Arrest and Apoptosis. Min Yu, et al. Biomedicines. 2021 Sep;9(9):1244. PMC8470931, F6
Pathway figure: RIOK2 Inhibitor NSC139021 Exerts Anti-Tumor Effects on Glioblastoma via Inducing Skp2-Mediated Cell Cycle Arrest and Apoptosis
